Protein complexes predicted from mass spectrometry experiments, hu.MAP 3.0, confidence level 1 of 6 (1 is the highest)
Organism: Homo sapiens

Complex 00800.1: ODF1, SPATA20, RAVER2
Complex 00801.1: ASB14, ARHGEF4
Complex 00802.1: PRRT4, PITPNM1, ZFPL1, VAPB, OSBP, DOP1A, SLC22A15, ACBD4, USP33, OSBP2, OSBPL9, OSBPL11, PITPNM3, PITPNM2, OSBPL6, OSBPL2, OSBPL3, VAPA, USP20
Complex 00803.1: PTBP1, PTPN21, AJUBA, LATS2
Complex 00804.1: CGA, PTPN9, MTM1
Complex 00805.1: CRYZL1, IL6R, PPP1R21, GATD1, TCP10L, TBCK, FERRY3
Complex 00806.1: HMGB1, HMGB2
Complex 00807.1: POLR3A, PFDN6, POLR3G, POLR1G, CRCP, URI1, POLR1A, POLR3D, POLR1D, POLR2E, POLR2H, POLR2K, POLR2F, POLR1F, DNAAF10, POLR3GL, POLR3C, POLR1E, POLR3F, RPAP3, POLR1B, PDRG1, POLR3E, PIH1D1, RRN3, POLR1H, UXT, GPN3, POLR3K, POLR3H
Complex 00808.1: PALLD, GRPEL1
Complex 00809.1: IQGAP2, MUC16, ANLN
Complex 00810.1: TSLIG3B, DDX1, TSLIG2
Complex 00811.1: SLC19A1, CD164L2
Complex 00812.1: TH, KDM3B
Complex 00813.1: DPH5, GSX1
Complex 00814.1: BCHE, NPNT, PRIMA1
Complex 00815.1: C3AR1, RDH14, VEZT, ELOVL2
Complex 00816.1: ORMDL2, SLC5A5
Complex 00817.1: NDUFB2, MT-ND3, NDUFV3, FAM185A
Complex 00818.1: OGFOD1, PGAP2
Complex 00819.1: SYNJ1, AP1S1, AP1B1, NECAP1, AP1M1
Complex 00820.1: ABCF1, C12orf43, ESF1
Complex 00821.1: CALHM5, C10orf88
Complex 00822.1: RHOU, IP6K2
Complex 00823.1: PNLDC1, ALG9
Complex 00824.1: ECEL1, CTAGE6, TLR10, B3GNT4, CCPG1
Complex 00825.1: PGK1, PGK2, PARP3
Complex 00826.1: ZNF708, ZNF543, GJD4
Complex 00827.1: IFI27L1, ORC6
Complex 00828.1: CELA2A, SARM1
Complex 00829.1: MRPS22, MRPS5
Complex 00830.1: PNOC, WDFY2
Complex 00831.1: CTDSP2, CTDSPL, GPA33, CTDSP1
Complex 00832.1: UROD, ART3
Complex 00833.1: HECTD2, RNF166, PARP12, PARP11
Complex 00834.1: SYCE3, CENPE, CAMSAP2, PKN1, MAP3K15
Complex 00835.1: SLC10A1, ZNF276, LDHAL6B
Complex 00836.1: GNAL, MAGED2
Complex 00837.1: MAGOH, PNN, RBM8A
Complex 00838.1: CCNF, FAM110D, ACBD6
Complex 00839.1: FBXO31, FBXW9, FBXL16, KDM2B, FBXL8, FBXL18, FBXL15, KDM2A
